Exchange reactions in Saccharomyces cerevisiae S288C
Subsystem of OptFlux repository model iTO977, a genome-scale metabolic model of Saccharomyces cerevisiae S288C. It holds 269 reactions.

reaction | equation | compartment | EC | gene rule | PMID
Growth | biomass [cytoplasm] -> biomass [extracellular] | several | - | - | -
Boundary reactions, extracellular, leaves the system: malate_C4H6O5; D-ribose_C5H10O5; deoxyadenosine_C10H13N5O3; choline_C5H14NO; sorbose_C6H12O6; 2-oxoglutarate_C5H6O5; riboflavin_C17H20N4O6; glycerophosphatidylcholine; oligopeptide; maltose_C12H22O11; methylglucoside_C7H14O6; hypoxanthine_C5H4N4O; lanosterol_C30H50O; potassium; adenosine_C10H13N5O4; L-glutamate_C5H9NO4; L-arginine_C6H14N4O2; urea_CH4N2O; N-acetyl-D-glucosamine_C8H15NO6; episterol_C28H46O; sucrose_C12H22O11; oxidized glutathione_C20H32N6O12S2; 8-amino-7-oxononanoate_C9H17NO3; peptide; stearic acid_C18H36O2; L-cysteine_C3H7NO2S; methane_CH4; 2-methylbutyl acetate_C7H14O2; deoxyinosine_C10H12N4O4; thymine_C5H6N2O2; D-mannitol_C6H14O6; L-alanine_C3H7NO2; dTTP_C10H17N2O14P3; D-xylose_C5H10O5; 7,8-diaminononanoate_C9H20N2O2; carnitinium_C7H15NO3; octadecanoyl-9-ene acid; deoxyuridine_C9H12N2O5; thiamin_C12H17N4OS; allantoate_C4H8N4O4; L-valine_C5H11NO2; glycine_C2H5NO2; thymidine_C10H14N2O5; D-rhamnose_C6H12O5; beta-D-fucose_C6H12O5; S-methyl-L-methionine_C6H13NO2S; D-fructose_C6H12O6; L-histidine_C6H9N3O2; 5-aminolevulinate_C5H9NO3; (R)-lactate_C3H6O3; hexadecanoyl-9-ene acid; xanthine_C5H4N4O2; L-proline_C5H9NO2; sodium; L-asparagine_C4H8N2O3; alpha,alpha-trehalose_C12H22O11; palmitic acid_C16H32O2; guanosine_C10H13N5O5; uracil_C4H4N2O2; biotin_C10H16N2O3S; deoxyguanosine_C10H13N5O4; L-lysine_C6H14N2O2; inosine_C10H12N4O5; L-aspartate_C4H7NO4; L-ornithine_C5H12N2O2; pyruvate_C3H4O3; glycerophosphatidyl-D-myo-inositol; D-arabinose_C5H10O5; 5alpha-ergosta-7,22-dien-3beta-ol_C28H46O; dipeptide_C4H6N2O3R2; uridine_C9H12N2O6; sulfate_H2O4S; formate_CH2O2; acetate_C2H4O2; ethanol_C2H6O; adenine_C5H5N5; acetaldehyde_C2H4O; guanine_C5H5N5O; myristic acid_C14H28O2; deoxycytidine_C9H13N3O4; decanoic acid_C10H20O2; ergosterol_C28H44O; pyridoxine_C8H11NO3; cytosine_C4H5N3O; spermidine_C7H19N3; lauric acid_C12H24O2; pimelic acid_C7H12O4; cytidine_C9H13N3O5; spermine_C10H26N4; 4,4-dimethylzymosterol_C29H48O; L-tryptophan_C11H12N2O2; fumarate_C4H4O4; C26 acid; L-leucine_C6H13NO2; tetradecanoyl-9-ene acid; L-glutamine_C5H10N2O3; L-tyrosine_C9H11NO3; adenosine 3',5'-bisphosphate_C10H15N5O10P2; L-phenylalanine_C9H11NO2; L-glucitol_C6H14O6; allantoin_C4H6N4O3; L-isoleucine_C6H13NO2; myo-inositol_C6H12O6; nicotinamide mononucleotide_C11H15N2O8P; glycerol_C3H8O3; melibiose_C12H22O11; fecosterol_C28H46O; CO2_CO2; citrate_C6H8O7; L-methionine_C5H11NO2S; xanthosine_C10H12N4O6; S-adenosyl-L-methionine_C15H22N6O5S; putrescine_C4H12N2; zymosterol_C27H44O; alpha-D-mannose_C6H12O6; biomass; C24 acid; succinate_C4H6O4; L-threonine_C4H9NO3; ergosta-5,7,22,24(28)-tetraen-3beta-ol_C28H42O.
Boundary reactions, extracellular, closed by default: malate_C4H6O5; D-ribose_C5H10O5; deoxyadenosine_C10H13N5O3; choline_C5H14NO; sorbose_C6H12O6; H(+); H(+); 2-oxoglutarate_C5H6O5; riboflavin_C17H20N4O6; D-glucosamine 6-phosphate_C6H14NO8P; glycerophosphatidylcholine; D-glucosamine 6-phosphate_C6H14NO8P; maltose_C12H22O11; oligopeptide; methylglucoside_C7H14O6; hypoxanthine_C5H4N4O; lanosterol_C30H50O; potassium; adenosine_C10H13N5O4; phosphate_H3O4P; L-glutamate_C5H9NO4; episterol_C28H46O; L-arginine_C6H14N4O2; urea_CH4N2O; N-acetyl-D-glucosamine_C8H15NO6; sucrose_C12H22O11; oxidized glutathione_C20H32N6O12S2; D-galactose_C6H12O6; D-galactose_C6H12O6; 8-amino-7-oxononanoate_C9H17NO3; ethanolamine_C2H7NO; peptide; stearic acid_C18H36O2; L-cysteine_C3H7NO2S; methane_CH4; 2-methylbutyl acetate_C7H14O2; deoxyinosine_C10H12N4O4; oxygen; thymine_C5H6N2O2; glycolaldehyde_C2H4O2; glycolaldehyde_C2H4O2; D-mannitol_C6H14O6; L-alanine_C3H7NO2; D-xylose_C5H10O5; dTTP_C10H17N2O14P3; 7,8-diaminononanoate_C9H20N2O2; carnitinium_C7H15NO3; octadecanoyl-9-ene acid; deoxyuridine_C9H12N2O5; thiamin_C12H17N4OS; allantoate_C4H8N4O4; L-valine_C5H11NO2; thymidine_C10H14N2O5; glycine_C2H5NO2; D-rhamnose_C6H12O5; beta-D-fucose_C6H12O5; S-methyl-L-methionine_C6H13NO2S; D-fructose_C6H12O6; 5-aminolevulinate_C5H9NO3; L-histidine_C6H9N3O2; (R)-lactate_C3H6O3; hexadecanoyl-9-ene acid; xanthine_C5H4N4O2; L-proline_C5H9NO2; NH3_H3N; L-asparagine_C4H8N2O3; sodium; alpha,alpha-trehalose_C12H22O11; palmitic acid_C16H32O2; D-serine; D-serine; guanosine_C10H13N5O5; uracil_C4H4N2O2; biotin_C10H16N2O3S; L-ornithine_C5H12N2O2; glycerophosphatidyl-D-myo-inositol; L-lysine_C6H14N2O2; inosine_C10H12N4O5; L-aspartate_C4H7NO4; pyruvate_C3H4O3; deoxyguanosine_C10H13N5O4; (R)-pantothenate_C9H17NO5; (R)-pantothenate_C9H17NO5; D-arabinose_C5H10O5; dipeptide_C4H6N2O3R2; 5alpha-ergosta-7,22-dien-3beta-ol_C28H46O; uridine_C9H12N2O6; formate_CH2O2; acetate_C2H4O2; ethanol_C2H6O; L-serine_C3H7NO3; adenine_C5H5N5; guanine_C5H5N5O; acetaldehyde_C2H4O; L-serine_C3H7NO3; alpha-D-glucose_C6H12O6; deoxycytidine_C9H13N3O4; gamma-aminobutyrate_C4H9NO2; gamma-aminobutyrate_C4H9NO2; myristic acid_C14H28O2; decanoic acid_C10H20O2; spermidine_C7H19N3; cytosine_C4H5N3O; pyridoxine_C8H11NO3; lauric acid_C12H24O2; ergosterol_C28H44O; pimelic acid_C7H12O4; cytidine_C9H13N3O5; allantoin_C4H6N4O3; spermine_C10H26N4; 4,4-dimethylzymosterol_C29H48O; L-tryptophan_C11H12N2O2; fumarate_C4H4O4; C26 acid; L-leucine_C6H13NO2; tetradecanoyl-9-ene acid; 2-methylbutyraldehyde_C5H10O; adenosine 3',5'-bisphosphate_C10H15N5O10P2; L-glutamine_C5H10N2O3; L-tyrosine_C9H11NO3; L-glucitol_C6H14O6; L-phenylalanine_C9H11NO2; ergosta-5,7,22,24(28)-tetraen-3beta-ol_C28H42O; L-isoleucine_C6H13NO2; myo-inositol_C6H12O6; nicotinamide mononucleotide_C11H15N2O8P; melibiose_C12H22O11; glucosamine_C6H13NO5; glycerol_C3H8O3; glucosamine_C6H13NO5; fecosterol_C28H46O; CO2_CO2; citrate_C6H8O7; xanthosine_C10H12N4O6; zymosterol_C27H44O; L-methionine_C5H11NO2S; putrescine_C4H12N2; S-adenosyl-L-methionine_C15H22N6O5S; alpha-D-mannose_C6H12O6; biomass; C24 acid; succinate_C4H6O4; L-threonine_C4H9NO3.
Boundary reactions, extracellular, enters the system: phosphate_H3O4P; NH3_H3N; oxygen; sulfate_H2O4S; alpha-D-glucose_C6H12O6.